SLC22A25 (Homo sapiens): relations recorded in Comparative Toxicogenomics Database

SLC22A25 is affected by Lasiocarpine [PMID 32234424]; N-Nitrosopyrrolidine [PMID 32234424]; O-methyleugenol [PMID 32234424]; S-(1,2-dichlorovinyl)-L-cysteine [PMID 35811015]; benzo[a]pyrene [PMID 27901495, 32234424]; lipopolysaccharide [PMID 35811015]; perfluorononanoic acid [PMID 32588087]; perfluorooctane-1-sulfonic acid [PMID 27153767, 32588087].